Automatic matches of the figure's words to Homo sapiens gene names (unchecked): PAEP, THRB, THRA, MAEA

Caption: An overview of Francisella tularensis subsp. tularensis Schu S4 central carbon metabolism. Labeled enzymes (red) are predicted to be required for the flux of specific carbon substrates (blue) for F. tularensis central carbon metabolism. Orange arrows indicate reactions that are specific to gluconeogenesis. PPP, pentose phosphate pathway; PEP, phosphoenolpyruvate; acetyl-CoA, acetyl coenzyme A; PfkA, phosphofructokinase (FTT_0801); GlpX, fructose 1,6-bisphosphatase (FTT_1631); GlpK, glycerol kinase (FTT_0130); GlpA, glycerol 3-phosphate dehydrogenase (FTT_0132); PckA, phosphoenolpyruvate carboxykinase (FTT_0449); PpdK, pyruvate phosphate dikinase (FTT_0250); MaeA, malic enzyme (FTT_0917); GdhA, glutamate dehydrogenase (FTT_0380).
Paper: Defining the Metabolic Pathways and Host-Derived Carbon Substrates Required for Francisella tularensis Intracellular Growth. Lauren C. Radlinski, et al. mBio. 2018 Nov-Dec;9(6):e01471-18. PMC6247087, FIG 1
Pathway figure: An overview of Francisella tularensis subsp
